An enzyme

Reaction
- UDP-glucuronate = UDP-D-galacturonate

Reactions in KEGG
- UDP-glucuronate <=> UDP-D-galacturonate (R01385)

Substrates
- UDP-glucuronate

Products
- UDP-D-galacturonate

Pathways
- Ascorbate and aldarate metabolism (map00053)
- Amino sugar and nucleotide sugar metabolism (map00520)
- Metabolic pathways (map01100)

This enzyme is UDP-glucuronate 4-epimerase.
EC 5.1.3.6
Class: Isomerases > Racemases and epimerases > Acting on carbohydrates and derivatives
Systematic name: UDP-glucuronate 4-epimerase
Also called: uridine diphospho-D-galacturonic acid; UDP glucuronic epimerase; uridine diphosphoglucuronic epimerase; UDP-galacturonate 4-epimerase; uridine diphosphoglucuronate epimerase; UDP-D-galacturonic acid 4-epimerase

Orthologs
- UDP-glucuronate 4-epimerase (GAE, cap1J, K08679): Arabidopsis GAE2, GAE4, GAE6, GAE3, GAE5, GAE1

History
- EC 5.1.3.6 created 1965

References
- FEINGOLD DS et al. The 4-epimerization and decarboxylation of uridine diphosphate D-glucuronic acid by extracts from Phaseolus aureus seedlings. J Biol Chem 235:910-3 (1960) PMID:13821949
